S-adenosyl-L-methionine biosynthesis in Methanococcus maripaludis (strain DSM 14266 / JCM 13030 / NBRC 101832 / S2 / LL)

Class: Amino-acid biosynthesis

Member: S-inosyl-L-homocysteine hydrolase, gene ahcY (MMP0920), UniProt Q6LYR8, EC 3.13.1.9
  S-inosyl-L-homocysteine + H2O => L-homocysteine + inosine [RHEA:59828]
  Cofactors: NAD(+)
  Location: Cytoplasm
  Evidence for the pathway: by sequence model
Member: 5'-deoxyadenosine deaminase, gene dadD (MMP1491), UniProt Q6LX61, EC 3.5.4.41, 3.5.4.31, 3.5.4.4, 3.5.4.28
  5'-deoxyadenosine + H2O + H(+) => 5'-deoxyinosine + NH4(+) [RHEA:42892]
  S-adenosyl-L-homocysteine + H2O + H(+) => S-inosyl-L-homocysteine + NH4(+) [RHEA:20716]
  S-methyl-5'-thioadenosine + H2O + H(+) => S-methyl-5'-thioinosine + NH4(+) [RHEA:25025]
  adenosine + H2O + H(+) => inosine + NH4(+) [RHEA:24408]
  Cofactors: Zn(2+)
  Function: Catalyzes the deamination of three SAM-derived enzymatic products, namely 5'-deoxyadenosine, S-adenosyl-L-homocysteine, and 5'-methylthioadenosine, to produce the inosine analogs. Can also deaminate adenosine. The preferred substrate for this enzyme is 5'-deoxyadenosine, but all these substrates are efficiently deaminated. Likely functions in a S-adenosyl-L-methionine (SAM) recycling pathway from S-adenosyl-L-homocysteine (SAH) produced from SAM-dependent methylation reactions. May also be involved in the recycling of 5'-deoxyadenosine, whereupon the 5'-deoxyribose moiety of 5'-deoxyinosine is further metabolized to deoxyhexoses used for the biosynthesis of aromatic amino acids in methanogens.
  Evidence for the pathway: by sequence model

Sub-pathway: S-adenosyl-L-methionine from L-methionine
Step 1 of 1: S-adenosylmethionine synthase, gene mat (MMP1640), UniProt P0CW63, EC 2.5.1.6
  L-methionine + ATP + H2O = S-adenosyl-L-methionine + phosphate + diphosphate [RHEA:21080]
  Cofactors: Mg(2+)
  Function: Catalyzes the formation of S-adenosylmethionine from methionine and ATP.
  Evidence for the pathway: by sequence model
